# Anthocyanidin 3-O-(6-O-malonyl-beta-D-glucoside)
KEGG compound C15540

## Properties
  Formula: C24H22O13R

## Reactions
  Malonyl-CoA + Anthocyanidin 3-O-beta-D-glucoside <=> CoA + Anthocyanidin 3-O-(6-O-malonyl-beta-D-glucoside) (R07255, EC 2.3.1.171)

## Comment
  Generic compound in reaction hierarchy

## Cross-references
  PubChem: 17396532
  ChEBI: 55410
